MNXR95577: 1-octadec-enoyl-sn-glycerol 3-phosphate O-acyltransferase (n-C18 3)

Reaction: A-lineloyl-ACP (n-C18 3ACP) (MNXM147025) + 1-octadec-9-12-15-trienoyl-sn-glycerol 3-phosphate (MNXM147682) = 1,2-dioctadec-9-12-15-trienoyl-sn-glycerol 3-phosphate (MNXM147353) + acyl carrier protein
Not balanced or not checked.
Compounds:
- A-lineloyl-ACP (n-C18 3ACP) (MNXM147025; biggM:octe_9_12_15_ACP)
- 1-octadec-9-12-15-trienoyl-sn-glycerol 3-phosphate (MNXM147682; biggM:1odec91215eg3p)
- 1,2-dioctadec-9-12-15-trienoyl-sn-glycerol 3-phosphate (MNXM147353; biggM:pa183_9_12_15)
- acyl carrier protein (named as in the source reaction)

The same reaction in each source database:
- BiGG AGPAT183_9_12_15 (1-octadec-enoyl-sn-glycerol 3-phosphate O-acyltransferase (n-C18 3)): Acyl carrier protein + 1,2-dioctadec-9-12-15-trienoyl-sn-glycerol 3-phosphate = 1-octadec-9-12-15-trienoyl-sn-glycerol 3-phosphate + A-lineloyl-ACP (n-C18 3ACP)
